Pathway figure: Summary figure of the mechanism of circGDI2 facilitates tumor progression of HCC
Paper: Targeting circGDI2 disrupt HNRNPC-mediated mPORCN stabilization and enhance LGK-974 anti-tumor therapy in hepatocellular carcinoma. Yang Huang, et al. Mol Cancer. 2026;25(NA). PMC13088843, F8
Possible Homo sapiens genes, matched automatically to the figure's text: CAT, HNRNPC, PORCN

Caption: Summary figure of the mechanism of circGDI2 facilitates tumor progression of HCC. CircGDI2 interacts with HNRNPC to stabilize the PORCN mRNA, leading to the upregulation of PORCN, which further promote the Wnt/β-catenin pathway to induce HCC proliferation and metastasis. In this regard, knocking-down of circGDI2 combines with PORCN inhibitor (LGK-974) greatly enhance the anti-tumor effects by hindering the Wnt/β-catenin pathway. ER Endoplasmic reticulum, EMT Epithelial-Mesenchymal Transition
